S-adenosyl-L-methionine biosynthesis in Chloroflexus aurantiacus (strain ATCC 29366 / DSM 635 / J-10-fl)

Class: Amino-acid biosynthesis

Sub-pathway: S-adenosyl-L-methionine from L-methionine
Step 1 of 1: S-adenosylmethionine synthase, gene metK (Caur_3020), UniProt A9WGQ3, EC 2.5.1.6
  L-methionine + ATP + H2O = S-adenosyl-L-methionine + phosphate + diphosphate [RHEA:21080]
  Cofactors: Mg(2+), K(+)
  Location: Cytoplasm
  Evidence for the pathway: by sequence model
